The NO-signaling pathway
Nitric oxide in plant immunity. Alfred Hausladen, et al. Proc Natl Acad Sci U S A. 1998 Sep 1;95(18):10345-10347. PMC33884, F1

The NO-signaling pathway. NOSs convert L-arginine to citrulline and a family of NO-related molecules. Exact N-oxide yields and identities vary as a function of experimental condition. The reaction requires cosubstrates/cofactors NADPH, O2, and tetrahydrobiopterin (BH4). Glutathione (GSH) may sustain enzyme activity and/or influence reaction product. Superoxide/hydrogen peroxide (O2−/H2O2) are typically generated by NOS, at least to some degree. NOSs may be regulated by Ca2+/calmodulin and other associated proteins. NO-elicited signals are mediated by cGMP, nitrosylation, or both. Although a growing list of signaling pathways are influenced by NO, sites of regulation by NO and NO-dependent interactions between signal transduction cascades are as yet poorly characterized. SNO, S-nitrosothiol; NOx, other oxides of nitrogen, in this case perhaps also including low mass metal-nitrosyl compounds.
